Curated chemical-gene interactions, Comparative Toxicogenomics Database
Organism: Mus musculus

The compound results in increased expression of mRNA:
- Aurkb, Ccnb2, Fos, Inhbb (PMID 23552522)

The compound results in increased activity of protein:
- Esr1 (PMID 19654927)

The compound affects the expression of protein:
- Pgr (PMID 23552522)

Interactions in context:
- ESR1 protein affects the reaction [the compound results in increased expression of AURKB mRNA] (PMID 23552522)
- ESR1 protein affects the reaction [the compound results in increased expression of CCNB2 mRNA] (PMID 23552522)
- the compound binds to and affects the transport of ESR1 protein (PMID 23552522)
- ESR1 protein affects the reaction [the compound results in increased expression of FOS mRNA] (PMID 23552522)
- ESR1 protein affects the reaction [the compound results in increased expression of INHBB mRNA] (PMID 23552522)
- Fulvestrant inhibits the reaction [the compound binds to and affects the transport of ESR1 protein] (PMID 23552522)

Compound: Diarylheptanoids (MeSH D036381)
